MNXR200103: reaction in the MetaNetX namespace

Reaction: a fatty acyl-[acyl-carrier protein] (MNXM1134333) + diphosphate (MNXM11) + AMP (MNXM728294) = ATP (MNXM3) + a fatty acid (MNXM739618) + a soluble [acyl-carrier protein] (MNXM740695)
Not balanced or not checked.
Compounds:
- a fatty acyl-[acyl-carrier protein] (MNXM1134333; metacycM:Fatty-acyl-ACPs), C15H24N3O9PS*3, charge -1, SMILES [*]N[C@@H](COP(=O)([O-])OCC(C)(C)[C@@H](O)C(=O)NCCC(=O)NCCSC([*])=O)C([*])=O
- diphosphate (MNXM11; chebi:33019), HO7P2, charge -3, SMILES [H]OP(=O)([O-])OP(=O)([O-])[O-]
- AMP (MNXM728294; chebi:456215), C10H12N5O7P, charge -2, SMILES NC1=NC=NC2=C1N=CN2[C@@H]1O[C@H](COP(=O)([O-])[O-])[C@@H](O)[C@H]1O
- ATP (MNXM3; chebi:30616), C10H12N5O13P3, charge -4, SMILES NC1=NC=NC2=C1N=CN2[C@@H]1O[C@H](COP(=O)([O-])OP(=O)([O-])OP(=O)([O-])[O-])[C@@H](O)[C@H]1O
- a fatty acid (MNXM739618; metacycM:Fatty-Acids), CO2*, charge -1, SMILES [*]C(=O)[O-]
- a soluble [acyl-carrier protein] (MNXM740695; metacycM:ACP), C14H25N3O8PS*2, charge -1, SMILES [*]N[C@@H](COP(=O)([O-])OCC(C)(C)[C@@H](O)C(=O)NCCC(=O)NCCS)C([*])=O
EC numbers: 6.2.1

The same reaction in each source database:
- MetaCyc RXN-23524: a fatty acid + a soluble [acyl-carrier protein] + ATP => a fatty acyl-[acyl-carrier protein] + AMP + diphosphate
